Organism: Arabidopsis thaliana
Source: ATRM (Arabidopsis Transcriptional Regulatory Map)

Repressed targets (6):
- MYB75 (AT1G56650), production of anthocyanin pigment 1: PMID 18532978, 18532977
- EGL3 (AT1G63650), basic helix-loop-helix (bHLH) DNA-binding superfamily protein: PMID 18532978
- GL2 (AT1G79840), HD-ZIP IV family of homeobox-leucine zipper protein with lipid-binding START domain-containing protein: PMID 19136646, 12056412
- TT8 (AT4G09820), basic helix-loop-helix (bHLH) DNA-binding superfamily protein: PMID 19136646, 18532978, 18532977
- TT2 (AT5G35550), Duplicated homeodomain-like superfamily protein: PMID 18532978
- DFR (AT5G42800), dihydroflavonol 4-reductase: PMID 18532978, 18532977

Regulon: MYBL2 regulon
Regulator gene: AT1G71030, MYB-like 2
